Reaction: 4-Methyl-2-oxopentanoate + NADH + NH3 <-> NAD+ + L-Leucine + H2O (SABIO-RK)

Lysinibacillus sphaericus: phenylalanine dehydrogenase (EC 1.4.1.20).
  4-Methyl-2-oxopentanoate + NADH + NH3 => NAD+ + L-Leucine + H2O; rate law Michaelis-Menten; pH 8.6, 25 °C; kcat 27 ± 2 s^-1, concentration(NH3) 0.4 M, concentration(NADH) 0.0001 M, Km(4-Methyl-2-oxopentanoate) 0.02 ± 0.00265 M, kcat/Km(4-Methyl-2-oxopentanoate) 1400 M^-1 s^-1